Curated chemical-gene interactions, Comparative Toxicogenomics Database
Organism: Mus musculus

The compound results in decreased activity of protein:
- Comt (PMID 15566291)

Interactions in context:
- the compound inhibits the reaction [cadmium sulfate results in decreased expression of GCLC protein] (PMID 39798863)
- the compound promotes the reaction [cadmium sulfate results in increased expression of HMOX1 protein] (PMID 39798863)
- the compound inhibits the reaction [cadmium sulfate results in increased expression of NFE2L2 protein] (PMID 39798863)
- the compound inhibits the reaction [cadmium sulfate results in decreased expression of SOD1 protein] (PMID 39798863)

Effects on cell and tissue processes:
- the compound results in decreased mitochondrial electron transport, cytochrome c to oxygen, in Mitochondria, Liver (PMID 28526448)
- the compound results in decreased mitochondrial electron transport, NADH to ubiquinone, in Mitochondria, Liver (PMID 28526448)
- the compound results in increased negative regulation of mitochondrial ATP synthesis coupled proton transport, in Mitochondria, Liver (PMID 28526448)
- the compound inhibits the reaction [cadmium sulfate results in increased negative regulation of superoxide dismutase activity], in Pancreas, Islets of Langerhans, Cell Line, Tumor (PMID 39798863)
- the compound results in decreased palmitic acid metabolic process, in Liver, Mitochondria, Liver (PMID 29688484)
- the compound inhibits the reaction [cadmium sulfate results in increased positive regulation of apoptotic process], in Pancreas, Islets of Langerhans, Cell Line, Tumor (PMID 39798863)
- the compound inhibits the reaction [cadmium sulfate results in increased positive regulation of lipid catabolic process], in Pancreas, Islets of Langerhans, Cell Line, Tumor (PMID 39798863)

Compound: entacapone (MeSH C071192)
